neohesperidin
organism not stated, Comparative Toxicogenomics Database, MeSH C546526

Interactions in context:
- neohesperidin inhibits the reaction [APP protein alternative form binds to APP protein alternative form] (PMID 25938872)

Effects on cell and tissue processes:
- neohesperidin results in increased negative regulation of amyloid-beta formation (PMID 25938872)
